ZDB-PUB-190209-12
Organism: Danio rerio
Type: Gene Ontology causal activity model
Gene products: ntn1a

Activities:
1. activity of protein / ntn1a [mutant phenotype: PMID 30733552]
   is causally upstream of or within closure of optic fissure [mutant phenotype: PMID 30733552]